Globoside GalNAcGalGb3Cer (t18:0)

SwissLipids class SLM:000758237.
Synonyms: beta-D-GalNAc-(1->3)-alpha-D-Gal-(1->3)-alpha-D-Gal-(1->4)-beta-D-Gal-(1->4)-beta-D-Glc-(1<->1')-ceramide(t18:0)
Parent class: Globoside GalNAcGalGb3Cer
Formula: C51H91N2O29R
SMILES: [C@@H]1([C@@H]([C@H]([C@@H]([C@H](O1)CO)O[C@H]2[C@@H]([C@H]([C@H]([C@H](O2)CO)O[C@@H]3[C@@H]([C@H]([C@H]([C@H](O3)CO)O)O[C@@H]4[C@@H]([C@H]([C@H]([C@H](O4)CO)O)O[C@H]5[C@@H]([C@H]([C@H]([C@H](O5)CO)O)O)NC(C)=O)O)O)O)O)O)O)OC[C@@H]([C@@H]([C@@H](CCCCCCCCCCCCCC)O)O)NC(=O)*
ChEBI: CHEBI:141038
Lipid structures in the class: 85